# NLGN1(+SSA+SSB) - NRXN1-beta(-SS4) complex
Organism: Mus musculus
Complex Portal accession: CPX-4122
Also called: Neuroligin-Neurexin complex; Neuroligin-1 - Neurexin-1-beta complex; neurexin/neuroligin complex; Neurexin-Neuroligin complex; NLGN1-NRXN1beta complex
Assembly: Heterotetramer

A cell adhesion complex that forms at synaptic clefts and mediates trans-synaptic signaling. Composed by binding of the extracellular domains of two presynaptic neurexin proteins and two postsynaptic neuroligin proteins. Expression of both subunits is regulated by neuronal activity. Required for synaptic differentiation, maturation and maintenance, dendritic spine remodelling and axon arborisation. Possibly required for synapse formation. Mediates bidirectional synaptic signalling and coupling of presynaptic, Ca2+-dependent synaptic vesicle exocytosis (= neurotransmitter release) with postsynaptic neurotransmitter receptor recruitment. Acts as a molecular switch between excitatory and inhibitory synapses: this complex acts primarily, but not exclusively, on glutamatergic, excitatory synapses that mainly release neurotransmitters glutamate and aspartate. Mainly found in synaptic clefts of the central nervous system but also at neuromuscular junctions.

Properties: Heterotetramer composed of 2 neuroligin and 2 neurexin subunits. Each neurexin monomer binds to opposite sites of the central neuroligin dimer in a Ca2+-dependent manner. The effect of Ca2+ on the intermolecular binding is proposed to be allosteric as Ca2+ does not bind directly to neuroligin residues. The subunits bind to each other via the neuroligin ACHE domain and neurexin LNS domains (LNS6 of alpha-neurexins and sole LNS of beta-neurexins). In mammals, there are 3-5 neuroligin genes and 3 neurexin genes. Neuroligin 4 (= neuroligin X) and neuroligin Y have only been characterised in human, with little information available for neuroligin Y. Neuroligin 1 contains 2 splice sites (SSA & SSB), neuroligins 2 & 3 contain 1 splice site (SSA) and neuroligin 4/X probably contains no splice site. Each neurexin gene produces from independent promoters a longer alpha- and a shorter beta neurexin isoform. Alpha-neurexins contain 5 splice sites (SS1-SS5) and beta-neurexins contain 2 splice sites (SS4 & SS5) which leads to almost 4000 potential neurexin variants alone. The most common variants affecting binding and function are restricted to the presence or absence of neuroligin SSB (restricted to neuroligin 1) and neurexin SS4. These combinations are curated in this resource. N-glycosylation of neuroligin SSB (mainly on Asn303 [count based on NLGN1+SSA+SSB]) reduces binding to beta-neurexin SS4 and abolishes binding to alpha-neurexin SS4 as the intermolecular interfaces are proximal to these respective splice insertions.

Gene Ontology: plasma membrane (GO:0005886); calcium-dependent cell-cell adhesion via plasma membrane cell adhesion molecules (GO:0016339); synapse assembly (GO:0007416); protein complex involved in cell-cell adhesion (GO:0098635); cell-cell adhesion involved in synapse maturation (GO:0090125); glutamatergic synapse (GO:0098978); neuromuscular junction (GO:0031594); excitatory synapse (GO:0060076); neuron to neuron synapse (GO:0098984); positive regulation of synaptic transmission, glutamatergic (GO:0051968); positive regulation of neuromuscular synaptic transmission (GO:1900075); neuron cell-cell adhesion (GO:0007158); maintenance of synapse structure (GO:0099558); synapse maturation (GO:0060074); positive regulation of neuron projection development (GO:0010976); neuron projection morphogenesis (GO:0048812)

Components:
- calcium(2+) (CHEBI:29108), 2 copies
- Nrxn1 (Neurexin-1-beta, UniProt P0DI97), 2 copies
- Nlgn1 (Neuroligin-1, UniProt Q99K10), 2 copies

Evidence: biological system reconstruction evidence based on orthology evidence used in manual assertion (ECO:0005544)
References: PMID 18084303, PMID 18006501, PMID 29504935, PMID 18093522, PMID 20510934, PMID 24083347, PMID 20543817, PMID 16242404, PMID 17582332